Organism: Escherichia coli K-12 MG1655
Source: ECMDB

## Proteins
Carnitinyl-CoA dehydratase (caiD, b0036, P31551); Crotonobetainyl-CoA dehydrogenase (caiA, b0039, P60584); Crotonobetainyl-CoA:carnitine CoA-transferase (caiB, b0038, P31572); DNA-directed RNA polymerase subunit alpha (rpoA, b3295, P0A7Z4); DNA-directed RNA polymerase subunit beta (rpoB, b3987, P0A8V2); DNA-directed RNA polymerase subunit beta' (rpoC, b3988, P0A8T7); L-carnitine/gamma-butyrobetaine antiporter (caiT, b0040, P31553); Probable crotonobetaine/carnitine-CoA ligase (caiC, b0037, P31552)

Pathway: Operon: probable carnitine operon (PW001875)